MNXR179376: MALSYN-RXN

Reaction: acetyl-CoA (MNXM1104266) + glyoxylate (MNXM69) = (S)-malate (MNXM1107192) + CoA (MNXM727276)
Not balanced or not checked.
Compounds:
- acetyl-CoA (MNXM1104266; chebi:57288), C23H34N7O17P3S, charge -4, SMILES CC(=O)SCCNC(=O)CCNC(=O)[C@H](O)C(C)(C)COP(=O)([O-])OP(=O)([O-])OC[C@H]1O[C@@H](N2C=NC3=C2N=CN=C3N)[C@H](O)[C@@H]1OP(=O)([O-])[O-]
- glyoxylate (MNXM69; chebi:36655), C2HO3, charge -1, SMILES O=CC(=O)[O-]
- (S)-malate (MNXM1107192; chebi:15589), C4H4O5, charge -2, SMILES O=C([O-])C[C@H](O)C(=O)[O-]
- CoA (MNXM727276; chebi:57287), C21H32N7O16P3S, charge -4, SMILES CC(C)(COP(=O)([O-])OP(=O)([O-])OC[C@H]1O[C@@H](N2C=NC3=C2N=CN=C3N)[C@H](O)[C@@H]1OP(=O)([O-])[O-])[C@@H](O)C(=O)NCCC(=O)NCCS

The same reaction in each source database:
- ModelSEED rxn30728 (MALSYN-RXN; reac_484): Acetyl-CoA + Glyoxalate = CoA + L-Malate
